EC 1.8.2.6: S-disulfanyl-L-cysteine oxidoreductase (BRENDA)
Reaction: [SoxY protein]-S-disulfanyl-L-cysteine + 6 ferricytochrome c + 3 H2O = [SoxY protein]-S-sulfosulfanyl-L-cysteine + 6 ferrocytochrome c + 6 H+
Class: Oxidoreductases > Acting on a sulfur group of donors > With a cytochrome as acceptor
Synonyms: Daro_3133, Daro_3134, SoxCD, sulfite-dehydrogenase, sulfur dehydrogenase
MetaCyc pathways: thiosulfate oxidation III (multienzyme complex)

Protein in Paracoccus pantotrophus: studied in [Friedrich 2001, Bagchi 2005, Bardischewsky 2005, Drew 2011, Rother 2001, Zander 2011, Ramadhani 2017]
Substrates and products in Paracoccus pantotrophus: subunit SoxC first comes in contact with water and thereby breaks down the oxygen-hydrogen bond in water. The oxygen, which is liberated as oxide anion (O2-), then forms covalent bond with the protein bound sulfur atom and liberates two electrons, which are then taken up by the di-heme cytochrome c protein SoxD [Bagchi 2005]; the complete sulfur-oxidizing enzyme system reconstituted from subunits Sox(CD)2, SoxYZ, SoxXA, and SoxB accepts hydrogen sulfide, sulfur, thiosulfate, and sulfite for reduction of horse cytochrome c [Bardischewsky 2005]; [SoxY protein]-S-disulfanyl-L-cysteine + 6 ferricytochrome c + 3 H2O -> [SoxY protein]-S-sulfosulfanyl-L-cysteine + 6 ferrocytochrome c + 6 H+ [Bardischewsky 2005]
Cofactors in Paracoccus pantotrophus: cytochrome c (the cytochrome c motifs of subunit SoxD are buried in the protein core) [Bagchi 2005]; heme (the side chains of His297, Arg316 and the main chain nitrogen atoms of Ser327 and Lys360 are involved in H-bonding with the oxygen atoms of the heme propionate group) [Bagchi 2005]; heme (subunit SoxD harbors two heme domains. 3.65 mol of heme per mol of enzyme tetramer. Exclusively the heme-1 domain of SoxD is required for activity, substrate specificity, and electron yield of the sulfur-oxidizing system) [Bardischewsky 2005]
Metals and ions in Paracoccus pantotrophus: Molybdenum (subunit SoxC has a Mo-cofactor containing domain) [Bagchi 2005]; Molybdenum (molybdenum cofactor exists as low- and high-pH species with g and A(95,97Mo) matrices nearly identical to those of sulfite oxidase. No sulfite-induced reduction to MoV is detected. The outer coordination sphere controls substrate binding in SoxCD, permitting access only to protein-bound sulfur via the C-terminal tail of SoxY) [Drew 2011]; Molybdenum (sulfite oxidase-type molybdenum cofactor in subunit SoxC, residue Arg114 involved in the first oxidation step is in close proximity to the molybdenum atiom) [Zander 2011]
Function in Paracoccus pantotrophus: physiological function (overview on structure and function of the soxXYZABCD gene cluster and comparison with other organisms. The Sox system reconstituted from SoxXA, SoxYZ, SoxB, and SoxCD mediates thiosulfate-, sulfite-, sulfur-, and hydrogen sulfide-dependent cytochrome c reduction. SoxCD acts as a dehydrogenase at a protein-bound sulfur atom) [Friedrich 2001]; physiological function the sulfur-oxidizing enzyme system reconstituted from proteins SoxXA, SoxYZ, SoxB, and SoxCD releases 8 mol of electrons per mol of thiosulfate. Omission of SoxCD from the system reduces the rate of thiosulfate oxidation by 70% and the electron yield to 2 mol of electrons per mol of thiosulfate. SoxCD is also required for the maximum rates of hydrogen sulfide-, sulfur-, and sulfite-dependent cytochrome c reduction, which are 18, 25, and 60% of the rate with SoxCD included, respectively [Rother 2001]; physiological function (recombinant SoxX, SoxY, SoxZ, SoxA, SoxB, and SoxCD protein mixture degrades H2S in dose- and time-dependent manners. All recombinant Sox enzymes are necessary for degrading H2S) [Ramadhani 2017]
Variants in Paracoccus pantotrophus: construction of a mutant lacking the heme-2 domain. Exclusively the heme-1 domain of SoxD is required for activity, substrate specificity, and electron yield of the sulfur-oxidizing system, kinetic data are similar to wild-type [Bardischewsky 2005]
Subunits in Paracoccus pantotrophus: dimerization of subunit SoxD helps to bring the two distant heme groups in close proximity, which helps in the transport of electrons efficiently from one part of the protein to the other part, structure modeling data. subunits SoxC and SoxD interact strongly with each other [Bagchi 2005]; tetramer (2 * 43000, subunit SoxC, plus 2 * 47000, subunit SoxD, SDS-PAGE) [Bardischewsky 2005]; heterotetramer (structure resembles a tight alpha2beta-complex with internal 2-fold symmetry, crystallization data) [Zander 2011]
Molecular weight in Paracoccus pantotrophus: 180000 Da (density-gradient gel electrophoresis) [Bardischewsky 2005]
pH optimum in Paracoccus pantotrophus: 7 (recombinant SoxX, SoxY, SoxZ, SoxA, SoxB, and SoxCD protein mixture) [Ramadhani 2017]
Thermal stability in Paracoccus pantotrophus: 25-80 °C (recombinant SoxX, SoxY, SoxZ, SoxA, SoxB, and SoxCD protein mixture) [Ramadhani 2017]
Crystal structure in Paracoccus pantotrophus: homology modeling of structure. SoxD belongs to the di-heme cytochrome c family of electron transport proteins whereas soxC gene product (SoxC) is a sulfur dehydrogenase [Bagchi 2005]; crystal structure of SoxCD1, solved at 1.33 A . SoxCD1 misses the heme-2 domain D2 and is catalytically as active as SoxCD.The substrate of SoxCD is the outer (sulfane) sulfur of Cys-110-persulfide located at the C-terminal peptide swinging arm of SoxY of the SoxYZ carrier complex. The oxidation reactions of the sulfane-sulfur are initiated by the nucleophilic attack of the persulfide anion on the molybdenum atom that is, in turn, reduced. The close proximity of heme-1 to the molybdopterin allows easy acceptance of the electrons [Zander 2011]
Cloning in Paracoccus pantotrophus: expression in Escherichia coli [Ramadhani 2017]
Purification in Paracoccus pantotrophus: purification in presece of phenylmethylsulfonyl fluoride [Bardischewsky 2005]
Application in Paracoccus pantotrophus: medicine (the amount of H2S produced by periodontopathic bacteria or oral bacteria collected from human subjects decreases after an incubation with recombinant Sox enzymes. The combination of recombinant Sox enzymes is useful for the prevention of oral malodor) [Ramadhani 2017]
Names used in Paracoccus pantotrophus: SoxCD [Friedrich 2001, Bagchi 2005, Drew 2011]; sulfite-dehydrogenase [Zander 2011]

Protein in Paracoccus pantotrophus GB17: studied in [Rother 2001, Ramadhani 2017]

References:
[Friedrich 2001] Friedrich, C.; Rother, D.; Bardischewsky, F.; Ouentmeier, A.; Fischer, J. Oxidation of reduced inorganic sulfur compounds by bacteria emergence of a common mechanism? (2001), Appl. Environ. Microbiol., 67, 2873-2882 .
[Bagchi 2005] Bagchi, A.; Roy, P. Structural insight into SoxC and SoxD interaction and their role in electron transport process in the novel global sulfur cycle in Paracoccus pantotrophus (2005), Biochem. Biophys. Res. Commun., 331, 1107-1113 .
[Bardischewsky 2005] Bardischewsky, F.; Quentmeier, A.; Rother, D.; Hellwig, P.; Kostka, S.; Friedrich, C.G. Sulfur dehydrogenase of Paracoccus pantotrophus the heme-2 domain of the molybdoprotein cytochrome c complex is dispensable for catalytic activity (2005), Biochemistry, 44, 7024-7034 .
[Drew 2011] Drew, S.C.; Reijerse, E.; Quentmeier, A.; Rother, D.; Friedrich, C.G.; Lubitz, W. Spectroscopic characterization of the molybdenum cofactor of the sulfane dehydrogenase SoxCD from Paracoccus pantotrophus (2011), Inorg. Chem., 50, 409-411 .
[Rother 2001] Rother, D.; Henrich, H.J.; Quentmeier, A.; Bardischewsky, F.; Friedrich, C.G. Novel genes of the sox gene cluster, mutagenesis of the flavoprotein SoxF, and evidence for a general sulfur-oxidizing system in Paracoccus pantotrophus GB17 (2001), J. Bacteriol., 183, 4499-4508 .
[Zander 2011] Zander, U.; Faust, A.; Klink, B.U.; de Sanctis, D.; Panjikar, S.; Quentmeier, A.; Bardischewsky, F.; Friedrich, C.G.; Scheidig, A.J. Structural basis for the oxidation of protein-bound sulfur by the sulfur cycle molybdohemo-enzyme sulfane dehydrogenase SoxCD (2011), J. Biol. Chem., 286, 8349-8360 .
[Ramadhani 2017] Ramadhani, A.; Kawada-Matsuo, M.; Komatsuzawa, H.; Oho, T. Recombinant sox enzymes from Paracoccus pantotrophus degrade hydrogen sulfide, a major component of oral malodor (2017), Microbes Environ., 32, 54-60 .